Comprehensive insight into the correlation between ncRNAs and the Wnt/Beta-catenin signalling pathway in gastric cancer pathogenesis
A comprehensive insight into the correlation between ncRNAs and the Wnt/β-catenin signalling pathway in gastric cancer pathogenesis. Roozbeh Akhavanfar, et al. Cell Commun Signal. 2023;21:166. PMC10308667, F1

The canonical and non-canonical Wnt signaling pathways. The canonical pathway is characterized by the stabilization and intracellular accumulation of β-catenin through the deactivation of β-catenin-destruction complex (APC, AXIN, GSK3, and CK1α) mediated by DVL proteins. In this pathway, β-catenin is translocated into the nucleus and by forming a complex with other elements, such as CBF, activates the expression of target genes. However, the non-canonical Wnt signaling is a β-catenin-independent pathway. This pathway is triggered by the binding of Wnt ligands to the ROR-Frizzled receptor complex, leading to the activation of DVL. In turn, DVL protein activates Rho small GTPase by the de-inhibition of cytoplasmic protein DAAM, and stimulates Rac1 signaling. Rho and Rac1 mediate the activation of ROCK and JNK and promote polarized cell migration (PCP signaling). Besides, non-canonical Wnt signaling leads to the production of DAG and IP3 by PLC activity. DAG activates PKC signaling, and IP3 production stimulates Ca+2pathway (also provokes PKC signaling) and NFAT-dependent transcriptional response

Possible Homo sapiens genes, matched automatically to the figure's text: GSK3B, APC, CTNNB1, ROR2, RAC1, RHOA
